Relations of Homo sapiens SDHB in Recon X, through Pathway Commons
These relations were computed from reaction records, so a cited paper may support only one of the underlying steps.

SDHB catalyses a step that follows the step catalysed by ACADL [PMID 1047780, 6945861, 8973539, 9469587, 9819701, 10407780 and 2 more]; ACADM [PMID 1047780, 6945861, 8973539, 9469587, 9819701, 10407780 and 1 more]; ACADSB [PMID 1047780, 6945861, 8973539, 9469587, 9819701, 10407780 and 1 more]; ACOX1 [PMID 1047780, 6945861, 8973539, 10407780, 11135616, 11356167]; ETFA [PMID 3170610, 6945861, 7601336]; ETFB [PMID 3170610, 6945861, 7601336]; FASN [PMID 4424886, 4441366, 5099217, 6945861, 8329439, 10585886 and 3 more]; FDFT1 [PMID 656447, 3190233, 6945861, 7616245, 7814412]; FH [PMID 6945861, 16774737, 17111171, 17111172]; LDHA [PMID 4066712, 6945861, 7814412]; LDHAL6B [PMID 4066712, 6945861, 7814412]; LDHB [PMID 4066712, 6945861, 7814412]; OXCT1 [PMID 6945861, 8682198, 8751852, 10964512, 11756565, 14249115 and 11 more]; OXCT2 [PMID 6945861, 8682198, 8751852, 10964512, 11756565, 14249115 and 11 more]; SLC25A10 [PMID 3587497, 4441366, 6945861, 14598172]; SLC6A12 [PMID 7646513, 10505788, 12719981]; SUCLA2 [PMID 6945861, 8682198, 9765290, 9765291, 10727444, 13181903 and 16 more]; SUCLG1 [PMID 6945861, 8682198, 9765290, 9765291, 10727444, 13181903 and 17 more]; SUCLG2 [PMID 6945861, 8682198, 9765290, 9765291, 10727444, 13181903 and 16 more]; UROD [PMID 4424886, 4441366, 5099217, 6945861, 8329439, 10585886 and 1 more].
SDHB catalyses a step that precedes the step catalysed by ABCD1 [PMID 6945861, 14598172]; ACAA2 [PMID 6945861, 20195903, 20490924]; ACAD10 [PMID 2565344, 3035565, 6945861, 7698750, 8276399, 12359132 and 2 more]; ACAD11 [PMID 2565344, 3035565, 6945861, 7698750, 8276399, 12359132 and 2 more]; ACAD8 [PMID 2565344, 3035565, 6945861, 7698750, 8276399, 11013134 and 3 more]; ACAD9 [PMID 2565344, 3035565, 6945861, 7698750, 8276399, 12359132 and 2 more]; ACADL [PMID 1047780, 6945861, 8973539, 9469587, 9819701, 10407780 and 2 more]; ACADM [PMID 1047780, 1730577, 1912723, 2565344, 3035565, 6945861 and 15 more]; ACADS [PMID 2565344, 3035565, 6945861, 7698750, 8276399, 12359132 and 4 more]; ACADSB [PMID 1047780, 2565344, 3035565, 6945861, 7698750, 8276399 and 9 more]; ACADVL [PMID 6945861, 9510849, 11427448, 11751554, 20195903, 20490924 and 1 more]; ACOX1 [PMID 1047780, 6945861, 8973539, 10407780, 11135616, 11356167]; BHMT [PMID 7646513, 9281325, 10505788]; BHMT2 [PMID 7646513, 9281325, 10505788]; CHDH [PMID 6945861, 15321791]; DMGDH [PMID 1123190, 6945861, 10767172]; ECHS1 [PMID 1730577, 1912723, 6945861, 7318031, 20195903, 20490924]; FASN [PMID 4424886, 4441366, 5099217, 6945861, 8329439, 10585886 and 3 more]; FDFT1 [PMID 656447, 3190233, 6945861, 7616245, 7814412]; FH [PMID 6945861, 8200987, 8682198, 14249115, 14946179, 15652751 and 15 more]; GCDH [PMID 6945861]; GPD2 [PMID 6945861, 8549872, 11385633]; HADH [PMID 6945861, 20195903, 20490924]; HADHB [PMID 6945861, 20195903, 20490924]; IVD [PMID 6945861, 9214289].
SDHB catalyses a step that precedes the step catalysed by LDHA [PMID 4066712, 6945861, 7814412]; LDHAL6B [PMID 4066712, 6945861, 7814412]; LDHB [PMID 4066712, 6945861, 7814412]; OXCT1 [PMID 6945861, 10964512, 11756565]; OXCT2 [PMID 6945861, 10964512, 11756565]; PIPOX [PMID 6945861, 10444331]; PRODH [PMID 6945861, 10192398]; SARDH [PMID 6945861, 10444331]; SLC25A10 [PMID 3587497, 4441366, 6945861, 14598172]; SLC6A12 [PMID 7646513, 10505788, 12719981]; SUCLA2 [PMID 6945861, 9765291]; SUCLG1 [PMID 6945861, 9765291]; SUCLG2 [PMID 6945861, 9765291]; UROD [PMID 4424886, 4441366, 5099217, 6945861, 8329439, 10585886 and 1 more].
SDHB controls consumption of FAD [PMID 6945861]; betaine aldehyde [PMID 7646513, 10505788]; fumarate(2-) [PMID 6945861]; glycine betaine [PMID 7646513, 10505788]; succinate(2-) [PMID 6945861, 8682198, 14249115, 14946179, 15652751, 15987702 and 8 more].
SDHB controls production of FAD [PMID 6945861]; betaine aldehyde [PMID 7646513, 10505788]; fumarate(2-) [PMID 6945861, 8682198, 14249115, 14946179, 15652751, 15987702 and 8 more]; glycine betaine [PMID 7646513, 10505788]; succinate(2-) [PMID 6945861].
SDHB is in a complex with SDHA [PMID 11803021, 14681455, 30030361]; SDHC [PMID 11803021, 14681455, 30030361]; SDHD [PMID 11803021, 14681455, 30030361].